Regulon: YtrA2 regulon
Species: Macrococcus caseolyticus JCSC5402
Database: RegPrecise 3
Biological process: Multidrug resistance; Multidrug efflux; Antibiotic resistance
Regulator family: GntR/Others
Regulator locus tag: MCCL_0413
Regulog: YtrA2 - Staphylococcaceae
Regulator type: Transcription factor
Size: 3 genes in 1 operons
Method: comparative genomics reconstruction; positions are relative to the first gene's start codon

Regulated operons:
- ytrA2-ytrB-ytrC/ytrD. Site: GTGTGTATTATATTATATAGTACAGTT at -51 (score 6.4). Genes: ytrA2 (MCCL_0413): Transcription regulator, GntR family; ytrB (MCCL_0414): ABC-type multidrug transporter, ATPase component; ytrC/ytrD (MCCL_0415): ABC-type multidrug transporter, permease component.
